7-cyano-7-deazaguanine biosynthesis in Campylobacter jejuni (strain RM1221)

Class: Purine metabolism

Member: 7-cyano-7-deazaguanine synthase, gene queC (CJE0016), UniProt Q5HXE2, EC 6.3.4.20
  7-carboxy-7-carbaguanine + NH4(+) + 2 ATP => 7-cyano-7-carbaguanine + 2 AMP + 2 diphosphate + 2 H(+) [RHEA:27982]
  7-carboxy-7-carbaguanine + ATP + H(+) => 7-carboxyadenylyl-7-carbaguanine + diphosphate [RHEA:85175]
  7-carboxyadenylyl-7-carbaguanine + NH4(+) => 7-amido-7-carbaguanine + AMP + 2 H(+) [RHEA:85179]
  7-amido-7-carbaguanine + ATP => 7-iminomethyladenylyl-7-carbaguanine + diphosphate [RHEA:85183]
  7-iminomethyladenylyl-7-carbaguanine => 7-cyano-7-carbaguanine + AMP + H(+) [RHEA:85187]
  Cofactors: Zn(2+)
  Function: Catalyzes the ATP-dependent conversion of 7-carboxy-7-deazaguanine (CDG) to 7-cyano-7-deazaguanine (preQ(0)).
  Evidence for the pathway: by sequence model
